Organism: Homo sapiens
Source: CORUM
Cell line: HEK 293T cells
Purification: anti tag coimmunoprecipitation
Reference: PMID 16672672

Subunits (2):
- RANBP9 (RAN binding protein 9): Ran-binding protein 9
- PLXNA3 (plexin A3): Plexin-A3

Complex: PLXNA3-RANBPM complex
RanBPM has the potential to link Plexin-A receptors to retrograde transport and microtubule function in axonal guidance.
Functions: retrograde transport, vesicle recycling within Golgi; signaling; neuron projection development
